Organism: Spinacia oleracea (Spinach)

Member: Sucrose transport protein, UniProt Q03411
  Location: Membrane; Multi-pass membrane protein
  Function: Responsible for the transport of sucrose into the cell, with the concomitant uptake of protons (symport system). Can also transport maltose at a lesser rate.

Pathway: sucrose metabolism (glycan biosynthesis) in Spinacia oleracea (Spinach).
